Organism: Homo sapiens

Complexes listed under this subunit:
PPP3CC, [this subunit] [KEGG-MEDICUS]
FKBP1A, [this subunit] [PDB; PDB:7u0t]
PPP3CB, [this subunit] [KEGG-MEDICUS, PDB; PDB:4ora, PDB:4or9, PDB:4orc]
HT_DM_Cluster347: [this subunit], PPP3R2, DNAAF10 [Compleat; PMID 22036573]
Calcineurin-Calmodulin-AKAP5 complex, gamma-R1 variant: CALM2, AKAP5, PPP3CC, [this subunit] [ComplexPortal; PMID 14755292, 11015619]
Calcineurin-Calmodulin-AKAP5 complex, beta-R1 variant: CALM2, PPP3CB, AKAP5, [this subunit] [ComplexPortal; PMID 14755292, 11015619; PDB:4ora, PDB:4or9, PDB:4orc]
Calcineurin-Calmodulin complex, gamma-R1 variant: CALM2, PPP3CC, [this subunit] [ComplexPortal; PMID 27597899, 22343722, 17640527, 9660947, 18296442, 15757646, 11123943, 14755292, 11015619, 8631904, 22688515]
Calcineurin-Calmodulin complex, beta-R1 variant: CALM2, PPP3CB, [this subunit] [ComplexPortal; PMID 27597899, 22343722, 17640527, 9660947, 18296442, 15757646, 11123943, 14755292, 11015619, 8631904, 22688515; PDB:4ora, PDB:4or9, PDB:4orc]

Subunit: PPP3R1